SynGO synapse annotation of Ap3d1
Organism: Mus musculus
Type: Gene Ontology causal activity model
Rationale: Fig4. vamp2+vamp7+ap3 co-localize in mouse primary neocortical neurons. Antibody against delta subunit of the AP-3 adaptor complex (SA4). Note: the AP-3 complex location is used as a marker of the endosomal compartment. The study details the co-localization of synaptic vesicle proteins and AP-3 to show that the endosomal compartment is in fact present in the presynapse.. Experimental description: "Synaptic vesicle and lysosomal AP-3 cargoes colocalization in mouse primary neocortical neurons..."

Annotated activities:
1. activity of Ap3d1 [cell-based assay, immunodetection assay, wide-field fluorescence microscopy: PMID 19144828]
   occurs in: presynaptic endosome (part of neocortex) [PMID 19144828]

Gene products: Ap3d1